hypothetical protein (PA2057)

Organism: Pseudomonas aeruginosa PAO1
Location: Outer Membrane
General function: transport, cell surface receptor signaling pathway
Specific function: receptor activity, transporter activity, signaling receptor activity